xenematide biosynthetic gene cluster from Xenorhabdus nematophila AN6/1 (MIBiG BGC0001825)

Organism: Xenorhabdus nematophila AN6/1 (NCBI taxon 1437823)
Biosynthetic class: NRPS, Type I
Locus: LN681227.1, positions 2673982-2688831
Annotation: completeness unknown, quality questionable.

Compounds
xenematide: C37H38N6O6, 662.2853 Da; SMILES C[C@H]1OC(=O)CCNC(=O)C(CC2=CNC3=C2C=CC=C3)NC(=O)C(CC2=CNC3=C2C=CC=C3)NC(=O)[C@H]1NC(=O)CC1=CC=CC=C1; database ids npatlas:NPA019233

Genes, in cluster order
XNC2_2611 (CEK23605.1; 4949 aa, + strand): Non-ribosomal peptide synthase involved in xenematides synthesis. predicted role: biosynthetic; domain order Condensation_Starter - AMP-binding - PCP - Condensation_LCL - AMP-binding - PCP - Condensation_LCL - AMP-binding - PCP - Epimerization - Condensation_DCL - AMP-binding - PCP - Thioesterase

Assembly line
Modules named Unk have no recorded position, so they may be out of order or listed twice.
Module Unk01 on XNC2_2611 (NRPS type1): adenylation selecting threonine [Structure-based inference; Sequence-based prediction]
Module Unk02 on XNC2_2611 (NRPS type1): adenylation selecting phenylalanine, tryptophan [Structure-based inference; Sequence-based prediction]
Module Unk03 on XNC2_2611 (NRPS type1): adenylation selecting phenylalanine, tryptophan [Structure-based inference; Sequence-based prediction]
Module Unk04 on XNC2_2611 (NRPS type1): adenylation selecting beta-alanine [Structure-based inference; Sequence-based prediction]

References: PMID 28993611